Organism: multiple species (generic pathway)

Steps (the source gives no order; links and order are inferred where one step's product is used by another), forming a cycle whose starting point here is arbitrary:

Step 1. State transition
Reaction: adenine + ribose-1-phosphate => PO4 + adenosine
Enzyme or catalyst: Adenine phosphorylase
Where:
  Adenine phosphorylase: family of Homo sapiens PNP; Anopheles gambiae pnp; Bacillus subtilis subsp. subtilis str. 168 punA; Bos taurus PNP; Caenorhabditis briggsae A0AAE9EYT1; Caenorhabditis elegans pnp-1; Drosophila melanogaster CG16758; Macaca mulatta PNP; Mus musculus Pnp2, Pnp; Mycobacterium tuberculosis H37Rv punA; Pan troglodytes PNP; Saccharomyces cerevisiae S288C PNP1; Schizosaccharomyces pombe 972h- SPAC1805.16c; Streptomyces coelicolor A3(2) SCO4917; Thermotoga maritima MSB8 TM_1737, TM_1596
Followed by: step 2, step 3, step 6

Step 2. State transition
Reaction: H2O + adenosine => NH3 + inosine
Enzyme or catalyst: Adenosine deaminase
Where:
  Adenosine deaminase: family of Homo sapiens ADA; Anopheles gambiae 1274840; Aspergillus nidulans FGSC A4 aah1; Bos taurus ADA; Caenorhabditis briggsae A0AAE9JFZ4; Caenorhabditis elegans acer-1, adah-1; Drosophila melanogaster Ada; Escherichia coli K-12 add; Macaca mulatta ADA; Mus musculus Ada, Mapda; Mycobacterium tuberculosis H37Rv add; Pseudomonas aeruginosa PAO1 PA0148; Rattus norvegicus Ada; Saccharomyces cerevisiae S288C AAH1; Schizosaccharomyces pombe 972h- dea2, SPBC1683.02; Streptomyces coelicolor A3(2) SCO4644, SCO2546, SCO5662, add2, add1
Followed by: step 7, step 3

Step 3. State transition
Reaction: inosine + PO4 => hypoxanthine + ribose-1-phosphate
Enzyme or catalyst: Inosine phosphorylase
Where:
  Inosine phosphorylase: family of Homo sapiens PNP; Anopheles gambiae pnp; Bacillus subtilis subsp. subtilis str. 168 punA; Bos taurus PNP; Caenorhabditis briggsae A0AAE9EYT1; Caenorhabditis elegans pnp-1; Drosophila melanogaster CG16758; Macaca mulatta PNP; Mus musculus Pnp2, Pnp; Mycobacterium tuberculosis H37Rv punA; Pan troglodytes PNP; Saccharomyces cerevisiae S288C PNP1; Schizosaccharomyces pombe 972h- SPAC1805.16c; Streptomyces coelicolor A3(2) SCO4917; Thermotoga maritima MSB8 TM_1737, TM_1596
Followed by: step 8, step 1, step 4, step 9

Step 4. State transition
Reaction: deoxyribose-1-phosphate + hypoxanthine => deoxyinosine + PO4
Enzyme or catalyst: Deoxyinosine phosphorylase
Where:
  Deoxyinosine phosphorylase: family of Homo sapiens PNP; Anopheles gambiae pnp; Bacillus subtilis subsp. subtilis str. 168 punA; Bos taurus PNP; Caenorhabditis briggsae A0AAE9EYT1; Caenorhabditis elegans pnp-1; Drosophila melanogaster CG16758; Macaca mulatta PNP; Mus musculus Pnp2, Pnp; Mycobacterium tuberculosis H37Rv punA; Pan troglodytes PNP; Saccharomyces cerevisiae S288C PNP1; Schizosaccharomyces pombe 972h- SPAC1805.16c; Streptomyces coelicolor A3(2) SCO4917; Thermotoga maritima MSB8 TM_1737, TM_1596
Followed by: step 5, step 3, step 6

Step 5. State transition
Reaction: deoxyinosine + NH3 => deoxyadenosine + H2O
Enzyme or catalyst: Deoxyadenosine deaminase
Where:
  Deoxyadenosine deaminase: family of Homo sapiens ADA; Anopheles gambiae 1274840; Aspergillus nidulans FGSC A4 aah1; Bos taurus ADA; Caenorhabditis briggsae A0AAE9JFZ4; Caenorhabditis elegans acer-1, adah-1; Drosophila melanogaster Ada; Escherichia coli K-12 add; Macaca mulatta ADA; Mus musculus Ada, Mapda; Mycobacterium tuberculosis H37Rv add; Pseudomonas aeruginosa PAO1 PA0148; Rattus norvegicus Ada; Saccharomyces cerevisiae S288C AAH1; Schizosaccharomyces pombe 972h- dea2, SPBC1683.02; Streptomyces coelicolor A3(2) SCO4644, SCO2546, SCO5662, add2, add1
Followed by: step 6

Step 6. State transition
Reaction: deoxyadenosine + PO4 => deoxyribose-1-phosphate + adenine
Enzyme or catalyst: Deoxyadenosine phosphorylase
Where:
  Deoxyadenosine phosphorylase: family of Homo sapiens PNP; Anopheles gambiae pnp; Bacillus subtilis subsp. subtilis str. 168 punA; Bos taurus PNP; Caenorhabditis briggsae A0AAE9EYT1; Caenorhabditis elegans pnp-1; Drosophila melanogaster CG16758; Macaca mulatta PNP; Mus musculus Pnp2, Pnp; Mycobacterium tuberculosis H37Rv punA; Pan troglodytes PNP; Saccharomyces cerevisiae S288C PNP1; Schizosaccharomyces pombe 972h- SPAC1805.16c; Streptomyces coelicolor A3(2) SCO4917; Thermotoga maritima MSB8 TM_1737, TM_1596
Followed by: step 11, step 1, step 4

Step 7. State transition
Reaction: ATP + inosine => IMP + ADP
Enzyme or catalyst: Inosine kinase
Followed by: De novo purine biosynthesis

Step 8. State transition
Reaction: hypoxanthine + PRPP => IMP + PPi
Enzyme or catalyst: Hypoxanthine phosphoribosyl transferase
Where:
  Hypoxanthine phosphoribosyl transferase: family of Homo sapiens HPRT1, PRTFDC1; Aquifex aeolicus VF5 hpt; Arabidopsis thaliana HGPT; Bacillus subtilis subsp. subtilis str. 168 hprT; Bacteroides thetaiotaomicron VPI-5482 BT_4386; Bos taurus HPRT1, LOC510369; Caenorhabditis briggsae A0AAE9J1H3; Caenorhabditis elegans hprt-1; Danio rerio hprt1; Deinococcus radiodurans R1 = ATCC 13939 = DSM 20539 DR_1376; Fusobacterium nucleatum subsp. nucleatum ATCC 25586 hpt; Gallus gallus HPRT1; Leishmania major HGPRT, XRPT; Macaca mulatta HPRT1, PRTFDC1; Mus musculus Hprt1; Mycobacterium tuberculosis H37Rv hpt; Pan troglodytes HPRT1, PRTFDC1; Plasmodium falciparum 3D7 PF3D7_1012400; Pseudomonas aeruginosa PAO1 PA4645; Rattus norvegicus Prtfdc1, Hprt1; Streptomyces coelicolor A3(2) hprT; Thermotoga maritima MSB8 TM_0206; Trypanosoma brucei brucei TREU927 Tb10.70.6650, Tb10.70.6540
Followed by: De novo purine biosynthesis

Step 9. State transition
Reaction: H2O + hypoxanthine => xanthine + 2 H+
Enzyme or catalyst: Xanthine dehydrogenase
Where:
  Xanthine dehydrogenase: family of Homo sapiens XDH; Arabidopsis thaliana XDH1, XDH2; Aspergillus nidulans FGSC A4 hxA; Bos taurus XDH; Caenorhabditis briggsae A0AAE9JFR2; Caenorhabditis elegans xdh-1, F15E6.6, gad-3; Drosophila melanogaster ry; Gallus gallus XDH; Macaca mulatta XDH; Mus musculus Xdh; Pan troglodytes XDH; Rattus norvegicus Xdh
Followed by: step 10

Step 10. State transition
Reaction: NAD + H2O + xanthine => urate + NADH
Enzyme or catalyst: Xanthine dehydrogenase

Step 11. State transition
Reaction: adenine + PRPP => AMP + PPi
Enzyme or catalyst: Adenine phosphoribosyl transferase
Where:
  Adenine phosphoribosyl transferase: family of Homo sapiens APRT; Anopheles gambiae 1276396; Arabidopsis thaliana APT4, APT5, APT2, APT3; Bacillus subtilis subsp. subtilis str. 168 apt, xpt; Caenorhabditis briggsae A0AAE9IY19; Caenorhabditis elegans aprt-1; Deinococcus radiodurans R1 = ATCC 13939 = DSM 20539 xpt; Drosophila melanogaster Aprt; Fusobacterium nucleatum subsp. nucleatum ATCC 25586 apt; Giardia lamblia ATCC 50803 GL50803_00112885; Leishmania major APRT; Mus musculus Aprt; Mycobacterium tuberculosis H37Rv apt; Pan troglodytes APRT; Pseudomonas aeruginosa PAO1 xpt, apt; Rattus norvegicus Aprt; Saccharomyces cerevisiae S288C APT2, APT1; Schizosaccharomyces pombe 972h- apt1; Streptomyces coelicolor A3(2) apt; Synechocystis sp. PCC 6803 substr. Kazusa apt; Thermotoga maritima MSB8 apt

Genes (6): ADA, APRT, HPRT1, PNP, PRTFDC1, XDH

Pathway: Adenine and hypoxanthine salvage pathway
PANTHER Pathway P02723

Outcomes:
- De novo purine biosynthesis: regulated by: IMP

The prokaryote salvage (recycle) pathway for purine nucleosides adenine and hypoxanthine.
Website=www.biocyc.org/Ecoli/Pathways/
Reference: Voet and Voet (textbook) Biochemistry